AMP biosynthesis via de novo pathway in Parabacteroides distasonis (strain ATCC 8503 / DSM 20701 / CIP 104284 / JCM 5825 / NCTC 11152)

Class: Purine metabolism

Sub-pathway: AMP from IMP
Step 1 of 2: Adenylosuccinate synthetase, gene purA (BDI_3782), UniProt A6LIF5, EC 6.3.4.4
  IMP + L-aspartate + GTP = N(6)-(1,2-dicarboxyethyl)-AMP + GDP + phosphate + 2 H(+) [RHEA:15753]
  Cofactors: Mg(2+)
  Location: Cytoplasm
  Evidence for the pathway: by sequence model
